# CUL4B
Type: protein
Organism: Homo sapiens
Identifier: Q13620
Protein name: Cullin-4B

Curated causal relations that act on it:
1. NAE (complex: NAE1, UBA3) up-regulates the activity of CUL4B by neddylation.
  Evidence (PMID 25504797; Homo sapiens): The family of cullin proteins is the most established target for NEDD8. In humans, it is composed of seven cullins (Cul1, 2, 3, 4A, 4B, 5 and 7), whereas PARC (CUL9) and APC2 (component of the anaphase promoting complex APC) contain a cullin-homology domain. All cullins are modified with NEDD8The role of cullin NEDDylation is to enhance the activity of the CRLs and subsequent ubiquitination and degradation of the regulated substrates.